Organism: Homo sapiens

Regulation collected from pathway and interaction resources:
MMP9 (Matrix metalloproteinase-9) acts on [this gene product] [CellTalkDB, HPRD; PMID 29874120, 9789069]
WNT7A (Protein Wnt-7a) acts on [this gene product] [CellTalkDB, HINT; PMID 30304675, 37852257]
MYC (Myc proto-oncogene protein) inhibits [this gene product] [SPIKE; PMID 17093053]
Signalling regulators without a cited paper, each activates [this gene product]: MMP2, TIMP2 [Wang]
SP1 (Transcription factor Sp1) induces transcription of [this gene product] [ExTRI, TRRUST, DoRothEA confidence D; PMID 10454749, 14614450, 15093608, 16377629, 17828469, 22781396]
HIF1A (Hypoxia-inducible factor 1-alpha) represses transcription of [this gene product] [ExTRI, Pavlidis2021, TRRUST, DoRothEA confidence D; PMID 20080132, 20442303, 21468925]
HDAC1 (Histone deacetylase 1) inhibits (majority of sources) or activates [this gene product] [TRRUST; PMID 16377629, 20442303]
SP3 (Transcription factor Sp3) induces transcription of [this gene product] [ExTRI, TRRUST, DoRothEA confidence D; PMID 15093608, 16377629]
AR (Androgen receptor) regulates transcription of [this gene product] [HTRIdb; PMID 20610535]
HDAC4 (Histone deacetylase 4) induces transcription of [this gene product] [TRRUST; PMID 22781396]
STAT3 (Signal transducer and activator of transcription 3) represses transcription of [this gene product] [ExTRI, NTNU.Curated; PMID 23820254]
TP73 (Tumor protein p73) regulates transcription of [this gene product] [HTRIdb; PMID 21245298]
hsa-miR-21 targets the mRNA of [this gene product] [miR2Disease, miRDeathDB, miRTarBase, miRecords, ncRDeathDB; PMID 18794849, 19730150, 18591254, 20154725, 20480266, 23504349, 23708209, 23811941, 24594117, 26741162]
hsa-miR-182-5p targets the mRNA of [this gene product] [miRTarBase; PMID 23226455, 23333633, 23383207, 26609496]
hsa-miR-21* targets the mRNA of [this gene product] [miRDeathDB, ncRDeathDB; PMID 18794849, 19730150, 18591254, 23504349]
hsa-miR-16 targets the mRNA of [this gene product] [miRTarBase, miRecords; PMID 24852767, 20154725]
hsa-miR-222-3p targets the mRNA of [this gene product] [miRTarBase; PMID 22321642, 26364844]
hsa-miR-92b-3p targets the mRNA of [this gene product] [miRTarBase; PMID 24162673, 26993249]
hsa-miR-96 targets the mRNA of [this gene product] [miRTarBase; PMID 24366472, 26609496]
hsa-miR-135b-5p targets the mRNA of [this gene product] [miRTarBase; PMID 25537516]
hsa-miR-15b targets the mRNA of [this gene product] [miRTarBase, miRecords; PMID 20154725]
hsa-miR-15b-3p targets the mRNA of [this gene product] [miRTarBase; PMID 27530410]
hsa-miR-221 targets the mRNA of [this gene product] [miRTarBase; PMID 26364844]
hsa-miR-25-3p targets the mRNA of [this gene product] [miRTarBase, ncRDeathDB; PMID 24078004]
hsa-miR-25-5p targets the mRNA of [this gene product] [ncRDeathDB; PMID 24078004]
hsa-miR-373-3p targets the mRNA of [this gene product] [miRTarBase, miRecords; PMID 20154725]
hsa-miR-374b-5p targets the mRNA of [this gene product] [miRTarBase; PMID 25516656]
hsa-miR-409-3p targets the mRNA of [this gene product] [miRTarBase; PMID 27158382]

Intercellular roles and location: adhesion, cell adhesion, cell surface, plasma membrane, plasma membrane peripheral, plasma membrane transmembrane, receptor, transmembrane

Target: RECK
Identifier: O95980
Protein name: Reversion-inducing cysteine-rich protein with Kazal motifs